GlcN and GlcNAc production and degradation pathway, and peptidoglycan synthesis pathway in E
Recent advancement of glucosamine and N-acetyl glucosamine production using microorganisms: A review. Anica Tasnim Protity, et al. J Ind Microbiol Biotechnol. 2025;52(NA). PMC12168751, F6

Overview of GlcN and GlcNAc production and degradation pathway, and peptidoglycan synthesis pathway in E. coli (https://BioRender.com/k72b864)

Text mining of the figure suggests these Homo sapiens genes: GNPNAT1, NAGA, BGN, GPI, PGPEP1, PFKL, PFKM, PFKP, PTPN5
